N-acetylgalactosamine-specific phosphotransferase enzyme IIB component 2 (agaV, b3133, UniProt P42904); also called EIIB-Aga', PTS system N-acetylgalactosamine-specific EIIB component 2

Organism: Escherichia coli K-12 MG1655
EC: 2.7.1.-
Location: Cytoplasm (Potential)
General function: Involved in protein-N(PI)-phosphohistidine-sugar phosphotransferase activity
Specific function: The phosphoenolpyruvate-dependent sugar phosphotransferase system (sugar PTS), a major carbohydrate active -transport system, catalyzes the phosphorylation of incoming sugar substrates concomitantly with their translocation across the cell membrane. This system is involved in N-acetylgalactosamine transport

Pathways
Amino sugar and nucleotide sugar metabolism (ec00520); Ascorbate and aldarate metabolism (ec00053); Fructose and mannose metabolism (ec00051); Galactose metabolism (ec00052); Glycolysis / Gluconeogenesis (ec00010); Metabolic pathways (eco01100); Microbial metabolism in diverse environments (ec01120); Pentose phosphate pathway (ec00030); Starch and sucrose metabolism (ec00500)

Reactions
Protein EIIB N(pi)-phospho-L-histidine/cysteine + Sucrose => protein EIIB + sugar phosphate (PMID 22102590)
Protein N(pi)-phospho-L-histidine + Sugar <=> Protein histidine + Sugar phosphate (R03076)
N-Acetyl-b-D-galactosamine + Protein N(pi)-phospho-L-histidine <=> N-Acetyl-D-galactosamine 6-phosphate + Protein histidine

Metabolites
N-Acetyl-b-D-galactosamine; N-Acetyl-D-galactosamine 6-phosphate; Sucrose

Gene Ontology
Component: cell part; cytoplasm; intracellular part
Function: carbohydrate transmembrane transporter activity; protein-N(PI)-phosphohistidine-sugar phosphotransferase activity; substrate-specific transmembrane transporter activity; transmembrane transporter activity; transporter activity
Process: carbohydrate transport; establishment of localization; phosphoenolpyruvate-dependent sugar phosphotransferase system; transport

References
PMID 9278503, PMID 16738553, PMID 8932697